Piribedil
Homo sapiens, Comparative Toxicogenomics Database, MeSH D010891

Interactions in context:
- Piribedil binds to and results in increased activity of DRD2 protein (PMID 10728880)
- Piribedil binds to and results in increased activity of DRD3 protein (PMID 10728880)
